FLA 365
Homo sapiens, Comparative Toxicogenomics Database, MeSH C060909

Effects on cell and tissue processes:
- FLA 365 inhibits the reaction [Carbachol results in increased positive regulation of inositol 1,4,5-trisphosphate-sensitive calcium-release channel activity], in HEK293 Cells (PMID 17640951)
